# anaphase-promoting complex subunit 8
KEGG ortholog K03355
Symbol: APC8, CDC23

[Pathways]
  Cell cycle (map04110)
  Cell cycle - yeast (map04111)
  Meiosis - yeast (map04113)
  Oocyte meiosis (map04114)
  Ubiquitin mediated proteolysis (map04120)
  Progesterone-mediated oocyte maturation (map04914)
  Human T-cell leukemia virus 1 infection (map05166)

[Functional classification]
  KEGG Orthology (KO) > Brite Hierarchies > Protein families: genetic information processing > Ubiquitin system
  KEGG Orthology (KO) > Brite Hierarchies > Protein families: genetic information processing > Chromosome and associated proteins
  Ubiquitin system > Ubiquitin ligases (E3) > Multi subunit type E3 > APC/C > Other subunits
  Chromosome and associated proteins > Eukaryotic type > Sister chromatid separation proteins > APC/C complex

[Genes in model organisms]
  Homo sapiens (human): CDC23
  Mus musculus (house mouse): Cdc23
  Drosophila melanogaster (fruit fly): Cdc23, CG31687
  Caenorhabditis elegans (nematode): mat-3
  Saccharomyces cerevisiae (budding yeast): CDC23
  Arabidopsis thaliana (thale cress): APC8
  Rattus norvegicus (rat): Cdc23
  Danio rerio (zebrafish): cdc23
  Schizosaccharomyces pombe (fission yeast): cut23
  Oryza sativa japonica (Japanese rice): 4330199

[References]
  Zhao N et al. Human CDC23: cDNA cloning, mapping to 5q31, genomic structure, and evaluation as a candidate tumor suppressor gene in myeloid leukemias. Genomics 53:184-90 (1998) PMID:9790767
